Organism: Homo sapiens

Regulation collected from pathway and interaction resources:
SRC (Proto-oncogene tyrosine-protein kinase Src) activates [this gene product] [HPRD, HPRD-phos, PhosphoPoint, PhosphoSite, REACH, RLIMS-P, SIGNOR, Sparser, dbPTM, iPTMnet, phosphoELM; PMID 15835917, 2507541, 15007172, 19004824, 17142325, 19086848, 19286306, 23947369, 23993961, 29296239]
E2F1 (Transcription factor E2F1) activates [this gene product] [ACSN, SPIKE; PMID 15044096, 18319725]
AR (Androgen receptor) regulates transcription of [this gene product] [HTRIdb; PMID 20610535]
E2F1 (Transcription factor E2F1) represses transcription of [this gene product] [RegNetwork, TRED, TRRUST, DoRothEA confidence A; PMID 15044096]
FOXP3 (Forkhead box protein P3) regulates transcription of [this gene product] [HTRIdb; PMID 20554955]
hsa-miR-143 targets the mRNA of [this gene product] [miRTarBase; PMID 21711110]
hsa-miR-331 targets the mRNA of [this gene product] [miRTarBase; PMID 21711110]
hsa-miR-625 targets the mRNA of [this gene product] [miRTarBase; PMID 21711110]
Phosphorylation at Tyr114 by SRC [HPRD, KEA, PhosphoSite, REACH, RLIMS-P, SIGNOR, Sparser, dbPTM, phosphoELM; PMID 15835917, 2507541, 15007172, 17142325, 19086848, 19286306, 23947369, 23993961, 29296239]
Binding partners, no direction known: FDXR [HPRD, Lit-BM-17; PMID 19004824, 18319262]; [this gene product] [DIP, HINT, HPRD, HuRI, IntAct, Lit-BM-17; PMID 18077326, 35522782, 9261067, 9576908, 16189514, 24722188, 25416956, 27107012, 31515488, 32296183]; HSPD1 [HPRD, Lit-BM-17; PMID 19004824, 18319262]; UBE2I [HPRD, Lit-BM-17, SPIKE; PMID 11085938, 16713569]

Intercellular roles and location: intracellular
SIGNOR pathways: Pancreatic ductal adenocarcinoma (PDA)

Target: FHIT
Identifier: P49789
Protein name: Bis(5'-adenosyl)-triphosphatase